NMUR1
Type: protein
Organism: Homo sapiens
Identifier: Q9HB89
Protein name: Neuromedin-U receptor 1

Targets:
- NMUR1 up-regulates the activity of GNA14 by binding. PMID 31160049
- NMUR1 up-regulates the activity of GNAQ by binding. PMID 31160049